Tafa3 (MGI:MGI:3046463)
Organism: Mus musculus
Type: Gene Ontology causal activity model

Annotated activities:
- Tafa3 acts causally upstream of or within negative regulation of microglial cell activation (occurs in M1 macrophage) [PMID 25595455]
- Tafa3 acts causally upstream of or within positive regulation of microglial cell activation (occurs in M2 macrophage) [PMID 25595455]
Other statements:
- Tafa3 (located in extracellular region) [PMID 25595455]